Olfr424 (MGI:MGI:3030258)
Organism: Mus musculus
Type: Gene Ontology causal activity model

Annotated activities:
- Or6k4 acts causally upstream of or within sensory perception of smell [PMID 14611657]
- Or6k4 acts causally upstream of or within G protein-coupled receptor signaling pathway [PMID 14611657]
- Or6k4 has olfactory receptor activity [PMID 14611657]
Other statements:
- Or6k4 (located in membrane) [PMID 14611657]